# C1x-C6a:N1y+*+*-*+O6a+O6a:C8y-C8y; N2x-N1b:C2y+*-*+C5a:C8y-C8y
KEGG reaction class RC02217 (atom-type changes at the reaction centre, the different atoms and the matched atoms)

[Substrate-product pairs]
* N-Acetylanthranilate / Peganine

[Reactions]
* N-Acetylanthranilate + L-Aspartate <=> Peganine (R08478)

[Pathways]
* Biosynthesis of various alkaloids (rn00996)
